Caption: Proposed model for an IR-induced signaling pathway. Chromatin structure changes caused by DNA breakage or other mechanisms leads to intermolecular autophosphorylation of ATM dimers, resulting in release of phosphorylated and active ATM monomers. If DNA-strand breaks are present, several proteins, including NBS1 and BRCA1, are recruited to the sites of the breaks independent of the ATM activation process. After activation, monomeric ATM can phosphorylate nucleoplasmic substrates, like p53, and if NBS1 and BRCA1 have localized to DNA breaks, activated ATM is recruited to the break. At the DNA break, activated ATM can phosphorylate substrates, including SMC1. The phosphorylation of SMC1 reduces chromosomal breakage and enhances cell survival.
Paper: Phosphorylation of SMC1 is a critical downstream event in the ATM–NBS1–BRCA1 pathway. Risa Kitagawa, et al. Genes Dev. 2004 Jun 15;18(12):1423-1438. PMC423193, Figure 8
Pathway figure: Proposed model for an IR-induced signaling pathway
